Reaction: L-Seryl-tRNA(Ser) + UDP-N-acetylmuramoyl-L-alanyl-D-glutamyl-L-lysyl-D-alanyl-D-alanine <-> tRNA(Ser) + UDP-N-acetylmuramoyl-L-alanyl-D-glutamyl-N6-(L-seryl)-L-lysyl-D- alanyl-D-alanine (SABIO-RK)
MetaNetX Reaction: MNXR131095

Also curated for: Lactobacillus viridescens EC 2.3.2.10 UDP-N-acetylmuramoylpentapeptide-lysine N6-alanyltransferase (PMID 12679335).